Curated chemical-gene interactions, Comparative Toxicogenomics Database
Organism: Rattus norvegicus

Effects on cell and tissue processes:
- the compound affects regulation of cellular response to drug, in Microsomes, Liver (PMID 38401715)
- [the compound affects regulation of cellular response to drug] which results in decreased metabolism of Ticagrelor, in Microsomes, Liver (PMID 38401715)
- [[the compound affects regulation of cellular response to drug] which results in decreased metabolism of Ticagrelor] which results in decreased abundance of AR C124910XX, in Microsomes, Liver (PMID 38401715)

Compound: fedratinib (MeSH C528327)
